MNXR198894: L-aspartate:oxygen oxidoreductase

Reaction: L-aspartate (MNXM1364497) + O2 (MNXM735438) = iminosuccinate (MNXM1370456) + H2O2 (MNXM732620)
Mass and charge balanced.
Compounds:
- L-aspartate (MNXM1364497; chebi:29991), C4H6NO4, charge -1, SMILES [NH3+][C@@H](CC(=O)[O-])C(=O)[O-]
- O2 (MNXM735438; chebi:15379), O2, charge 0, SMILES O=O
- iminosuccinate (MNXM1370456; chebi:77875), C4H4NO4, charge -1, SMILES [NH2+]=C(CC(=O)[O-])C(=O)[O-]
- H2O2 (MNXM732620; chebi:16240), H2O2, charge 0, SMILES [H]OO[H]
EC numbers: 1.4.3.16 (L-aspartate oxidase)

The same reaction in each source database:
- KEGG R00481 (L-aspartate:oxygen oxidoreductase): L-Aspartate + Oxygen <=> Iminoaspartate + Hydrogen peroxide
- MetaCyc L-ASPARTATE-OXID-RXN: L-aspartate + dioxygen => H+ + 2-iminosuccinate + hydrogen peroxide
- Rhea 25876: L-aspartate + O2 = iminosuccinate + H2O2
